Class: enzyme

Ligands:
MEK inhibitor I (inhibitor, inhibition; pIC50 6.0; human; PMID 15006386)
(R)-STU104 (binding; pKi 7.2; human; PMID 35442672)

Target: mitogen-activated protein kinase kinase 3
Family: STE7 family
Genes: human MAP2K3; mouse Map2k3; rat Map2k3